Organism: not recorded
EC: 1.1.1.2

## Reactions catalysed
Gulonic acid + NADP <=> D-Glucuronic acid + NADPH + Hydrogen Ion

Enzyme or complex: L-gulonate:NADP+ 6-oxidoreductase (NADP-dependent alcohol dehydrogenase C 1, adhc1, UniProt A0A024GYM7)